Lipid IV(A) biosynthesis in Cereibacter sphaeroides (strain KD131 / KCTC 12085) (Rhodobacter sphaeroides)

Class: Glycolipid biosynthesis

Sub-pathway: lipid IV(A) from (3R)-3-hydroxytetradecanoyl-[acyl-carrier-protein] and UDP-N-acetyl-alpha-D-glucosamine
Step 6 of 6: Tetraacyldisaccharide 4'-kinase, gene lpxK (RSKD131_2853), UniProt B9KR99, EC 2.7.1.130
  a lipid A disaccharide + ATP = a lipid IVA + ADP + H(+) [RHEA:67840]
  Evidence for the pathway: by sequence model
